A biochemical reaction

Equation:
ATP + 2 H2O <=> AMP + 2 Orthophosphate

Compounds:
  H2O (C00001, H2O)
  ATP (C00002, C10H16N5O13P3)
  Orthophosphate (C00009, H3PO4)
  AMP (C00020, C10H14N5O7P)

Substrate-product pairs:
  ATP / AMP (RC00002)

This reaction is ATP diphosphohydrolase (phosphate-forming).
KEGG reaction R00085

Enzymes:
  apyrase (EC 3.6.1.5)

Comment:
  possibly two-step reaction (see R00086+R00122)

Cross-references:
  RHEA: 20991
